Alendronate
Rattus norvegicus, Comparative Toxicogenomics Database, MeSH D019386

Alendronate affects the expression of mRNA:
- Adcyap1, Atp1a1, Cd3g, Cdh2, Cdh6, Cdk5rap3, Col11a1, Col5a1, Col5a2, Cpe, Crybb2, Cyp2a1, Dusp6, Egln3, Fgf9, Fkbp3, Gabrg1, Ghrh, Ghrhr, Gnb1, Hal, Hmgb1, Hoxa1, Htr5a, Idh2, Kcnh5, Lox, Mapk14, Mcpt1, Mcpt4, Mmp2, Muc1, Myl9, Nectin1, Or10al6, Pcolce, Pex5, Phlpp1, Pias3, Pigr, Plpp1, Psap, Psme1, Ptgfrn, Rara, Scn4a, Serpine2, Serpinh1, Slc18a2, Slc19a1, Slc6a4, Slit1, Snn, Sparc, Sult5a1, Timp1, Tnni3 (PMID 16079270)

Alendronate results in decreased activity of protein:
- Pon1 (PMID 27387541)

Interactions in context:
- Alendronate inhibits the reaction [Dexamethasone results in increased activity of ACP5 protein] (PMID 27387537)
- Alendronate inhibits the reaction [Modafinil results in increased expression of ACP5 mRNA] (PMID 29649498)
- Alendronate inhibits the reaction [Methylprednisolone results in increased secretion of ALPL protein] (PMID 30291735)
- Nebivolol promotes the reaction [Alendronate inhibits the reaction [Methylprednisolone results in increased secretion of ALPL protein]] (PMID 30291735)
- [Nebivolol co-treated with Alendronate] inhibits the reaction [Methylprednisolone results in decreased secretion of BGLAP protein] (PMID 30291735)
- Alendronate inhibits the reaction [Methylprednisolone results in decreased activity of CAT protein] (PMID 30291735)
- Nebivolol promotes the reaction [Alendronate inhibits the reaction [Methylprednisolone results in decreased activity of CAT protein]] (PMID 30291735)
- Alendronate inhibits the reaction [Trinitrobenzenesulfonic Acid results in increased expression of IL1B mRNA] (PMID 17375077)
- Alendronate inhibits the reaction [Trinitrobenzenesulfonic Acid results in increased expression of IL1RN mRNA] (PMID 17375077)
- Alendronate affects the reaction [Trinitrobenzenesulfonic Acid results in increased expression of NOS2 protein] (PMID 17375077)
- [Alendronate results in decreased activity of PON1 protein] which results in decreased metabolism of homocysteine thiolactone (PMID 27387541)
- [Alendronate results in decreased activity of PON1 protein] which results in decreased metabolism of Paraoxon (PMID 27387541)
- [Alendronate results in decreased activity of PON1 protein] which results in decreased metabolism of phenyl acetate (PMID 27387541)
- Alendronate affects the reaction [Trinitrobenzenesulfonic Acid results in increased expression of PTGS2 protein] (PMID 17375077)
- Alendronate promotes the reaction [Modafinil results in increased expression of RUNX2 mRNA] (PMID 29649498)
- [Alendronate co-treated with Zoledronic Acid] results in increased expression of TGFB1 protein (PMID 18504149)
- Alendronate inhibits the reaction [Dexamethasone results in decreased expression of TNFRSF11B mRNA] (PMID 27387537)
- Alendronate inhibits the reaction [Dexamethasone results in decreased expression of TNFRSF11B protein] (PMID 27387537)
- Alendronate inhibits the reaction [Dexamethasone results in increased expression of TNFSF11 mRNA] (PMID 27387537)
- Alendronate inhibits the reaction [Dexamethasone results in increased expression of TNFSF11 protein] (PMID 27387537)
- Alendronate inhibits the reaction [Modafinil results in increased expression of TNFSF11 mRNA] (PMID 29649498)

Effects on cell and tissue processes:
- Alendronate inhibits the reaction [Methylprednisolone results in increased 4-hydroxyproline biosynthetic process], in Femur (PMID 30291735)
- Nebivolol promotes the reaction [Alendronate inhibits the reaction [Methylprednisolone results in increased 4-hydroxyproline biosynthetic process]], in Femur (PMID 30291735)
- Alendronate results in increased apoptotic DNA fragmentation, in Myoblasts, Skeletal, Cell Line (PMID 19505369)
- Alendronate results in decreased apoptotic process, in Osteocytes (PMID 17240209)
- Alendronate results in increased apoptotic process, in Myoblasts, Skeletal, Cell Line (PMID 19505369)
- Alendronate inhibits the reaction [Dexamethasone results in decreased bone mineralization], in Femur (PMID 27387537)
- Alendronate results in increased bone mineralization, in Femur (PMID 14561098)
- Alendronate inhibits the reaction [Modafinil results in increased bone remodeling], in Femur, Cancellous Bone (PMID 29649498)
- Alendronate inhibits the reaction [Modafinil results in increased bone remodeling], in Tibia, Cancellous Bone (PMID 29649498)
- Alendronate inhibits the reaction [Methylprednisolone results in decreased calcium ion homeostasis], in Serum (PMID 30291735)
- Alendronate inhibits the reaction [[Methylprednisolone results in decreased calcium ion homeostasis] which results in increased abundance of Calcium], in Serum (PMID 30291735)
- Nebivolol promotes the reaction [Alendronate inhibits the reaction [Methylprednisolone results in decreased calcium ion homeostasis]], in Serum (PMID 30291735)
- Nebivolol promotes the reaction [Alendronate inhibits the reaction [[Methylprednisolone results in decreased calcium ion homeostasis] which results in increased abundance of Calcium]], in Serum (PMID 30291735)
- [Nebivolol co-treated with Alendronate] inhibits the reaction [Methylprednisolone results in increased glutathione metabolic process], in Femur (PMID 30291735)
- [Nebivolol co-treated with Alendronate] inhibits the reaction [[Methylprednisolone results in increased glutathione metabolic process] which results in decreased abundance of Glutathione], in Femur (PMID 30291735)
- Alendronate inhibits the reaction [Methylprednisolone results in increased lipid oxidation], in Femur (PMID 30291735)
- Alendronate inhibits the reaction [[Methylprednisolone results in increased lipid oxidation] which results in increased abundance of Malondialdehyde], in Femur (PMID 30291735)
- Nebivolol promotes the reaction [Alendronate inhibits the reaction [Methylprednisolone results in increased lipid oxidation]], in Femur (PMID 30291735)
- Nebivolol promotes the reaction [Alendronate inhibits the reaction [[Methylprednisolone results in increased lipid oxidation] which results in increased abundance of Malondialdehyde]], in Femur (PMID 30291735)
- Alendronate inhibits the reaction [Methylprednisolone results in increased negative regulation of glutathione peroxidase activity], in Femur (PMID 30291735)
- Nebivolol promotes the reaction [Alendronate inhibits the reaction [Methylprednisolone results in increased negative regulation of glutathione peroxidase activity]], in Femur (PMID 30291735)
- [Nebivolol co-treated with Alendronate] inhibits the reaction [Methylprednisolone results in increased negative regulation of superoxide dismutase activity], in Femur (PMID 30291735)
- [Nebivolol co-treated with Alendronate] inhibits the reaction [Methylprednisolone results in decreased phosphate ion homeostasis], in Serum (PMID 30291735)
- [Nebivolol co-treated with Alendronate] inhibits the reaction [[Methylprednisolone results in decreased phosphate ion homeostasis] which results in decreased abundance of Phosphorus], in Serum (PMID 30291735)
- Alendronate inhibits the reaction [Modafinil results in increased positive regulation of collagen catabolic process], in Serum (PMID 29649498)
- Alendronate inhibits the reaction [[Modafinil results in increased positive regulation of collagen catabolic process] which results in increased abundance of collagen type I trimeric cross-linked peptide], in Serum (PMID 29649498)
